# E2F3
Organism: Homo sapiens
Identifier: O00716
Protein name: Transcription factor E2F3

Regulation collected from pathway and interaction resources:
RB1 (Retinoblastoma-associated protein) inhibits E2F3 [DIP, ELM, HINT, HPRD, IntAct, SPIKE, Wang; PMID 8657117, 27567532, 10779361, 17380128, 19249677, 22157815, 34591612, 7739537, 8832394, 17488475]
CDK3 (Cyclin-dependent kinase 3) acts on E2F3 [HPRD, PhosphoPoint; PMID 11733001, 8846921]
CHEK2 (Serine/threonine-protein kinase Chk2) acts on E2F3 [PhosphoSite, iPTMnet; PMID 19917728, 26921499]
ACTL6A+ACTL6B+ARID1A+ARID1B+ARID2+PBRM1+SMARCA2+SMARCA4+SMARCB1+SMARCC1+SMARCC2+SMARCD1+SMARCD2+SMARCD3+SMARCE1 complex activates E2F3 [SPIKE; PMID 14964309]
CCNA2 (Cyclin-A2) activates E2F3 [HPRD, Wang; PMID 11980909]
CHEK1 (Serine/threonine-protein kinase Chk1) activates E2F3 [PhosphoSite, SIGNOR, iPTMnet; PMID 19917728]
Signalling regulators without a cited paper, each activates E2F3: ACVR1, CCNE1, MAX, MYC [Wang]
Signalling regulators without a cited paper, each inhibits E2F3: CCNA1, CCND1, CCND2, CCND3, CDK2, CDK4, CDK6, CDKN1A, CDKN2A [Wang]; MIR17HG [KEGG]
Signalling regulators without a cited paper, each acts on E2F3: CDK1 [PhosphoPoint]
BRD7 (Bromodomain-containing protein 7) represses transcription of E2F3 [TRRUST; PMID 15137061, 16475162]
MYC (Myc proto-oncogene protein) induces transcription of E2F3 [GEREDB, ReMap, TFactS, DoRothEA confidence D; PMID 10779353, 11511364]
AR (Androgen receptor) regulates transcription of E2F3 [HTRIdb; PMID 20610535]
E2F1 (Transcription factor E2F1) induces transcription of E2F3 [ExTRI, PAZAR, ReMap, RegNetwork, TRED, DoRothEA confidence A; PMID 20460525]
E2F4 (Transcription factor E2F4) induces transcription of E2F3 [DoRothEA-A, ENCODE-proximal, HTRIdb, PAZAR, ReMap, RegNetwork, TRED, DoRothEA confidence A; PMID 17531812]
HIF1A (Hypoxia-inducible factor 1-alpha) induces transcription of E2F3 [ARACNe-GTEx, TRRUST, DoRothEA confidence A; PMID 20308562]
KLF5 (Krueppel-like factor 5) induces transcription of E2F3 [NTNU.Curated; PMID 21566082]
NKX2-1 (Homeobox protein Nkx-2.1) induces transcription of E2F3 [Pavlidis2021; PMID 22242187]
POU5F1 (POU domain, class 5, transcription factor 1) induces transcription of E2F3 [Pavlidis2021; PMID 25727014]
RB1 (Retinoblastoma-associated protein) represses transcription of E2F3 [TRRUST; PMID 20428827]
TFDP3 (Transcription factor Dp family member 3) represses transcription of E2F3 [GOA; PMID 17062573]
TP53 (Cellular tumor antigen p53) represses transcription of E2F3 [PAZAR, RegNetwork, TRED, TRRUST, DoRothEA confidence A; PMID 20428827]
TRIM28 (Transcription intermediary factor 1-beta) represses transcription of E2F3 [TRRUST; PMID 23060449]
Transcription factors without a cited paper, each regulates transcription of E2F3: CEBPA [KEGG, PAZAR, DoRothEA confidence A]
hsa-miR-34a targets the mRNA of E2F3 [miR2Disease, miRDeathDB, miRTarBase, miRecords, ncRDeathDB; PMID 17297439, 19890883, 17252019, 17914404, 19461653, 20889924, 23954321, 25675046, 28389657, 18834855, 23298779]
hsa-miR-34c-5p targets the mRNA of E2F3 [miR2Disease, miRTarBase, ncRDeathDB; PMID 18768788, 19461653, 23983607, 25846116, 21351256]
hsa-miR-34a* targets the mRNA of E2F3 [miRDeathDB, miRTarBase, ncRDeathDB; PMID 17297439, 19890883, 33613764, 23298779]
hsa-miR-210-3p targets the mRNA of E2F3 [miRTarBase; PMID 18059191, 21465485, 23028679]
hsa-miR-128a targets the mRNA of E2F3 [miRTarBase; PMID 18810376, 19013014]
hsa-miR-141-3p targets the mRNA of E2F3 [miRTarBase; PMID 20053927, 26233544]
hsa-miR-152-3p targets the mRNA of E2F3 [miRDeathDB, ncRDeathDB; PMID 21868754, 25330074]
hsa-miR-195-5p targets the mRNA of E2F3 [miR2Disease, miRTarBase, miRecords; PMID 19441017, 22217655]
hsa-miR-200b-3p targets the mRNA of E2F3 [miRTarBase; PMID 22139708, 22144583]
hsa-miR-449 targets the mRNA of E2F3 [miRTarBase; PMID 24211326, 25871967]
hsa-miR-10b-5p targets the mRNA of E2F3 [ncRDeathDB; PMID 25330074]
hsa-miR-125b targets the mRNA of E2F3 [miRTarBase, miRecords; PMID 20549700]
hsa-miR-144* targets the mRNA of E2F3 [ncRDeathDB; PMID 25073510]
hsa-miR-144-3p targets the mRNA of E2F3 [ncRDeathDB; PMID 25073510]
hsa-miR-145 targets the mRNA of E2F3 [miRTarBase; PMID 25762621]
hsa-miR-152-5p targets the mRNA of E2F3 [ncRDeathDB; PMID 25330074]
hsa-miR-200c targets the mRNA of E2F3 [miRTarBase; PMID 25017995]
hsa-miR-203a-3p targets the mRNA of E2F3 [miRTarBase; PMID 22354972]
hsa-miR-20;hsa-miR-20a targets the mRNA of E2F3 [ncRDeathDB; PMID 17135249]
hsa-miR-20a-3p targets the mRNA of E2F3 [ncRDeathDB; PMID 17135249]
hsa-miR-211 targets the mRNA of E2F3 [miRTarBase; PMID 35174780]
hsa-miR-29a-3p targets the mRNA of E2F3 [ncRDeathDB; PMID 23113351]
hsa-miR-29a-5p targets the mRNA of E2F3 [ncRDeathDB; PMID 23113351]
hsa-miR-302b targets the mRNA of E2F3 [ncRDeathDB; PMID 25040912]
hsa-miR-302b-5p targets the mRNA of E2F3 [ncRDeathDB; PMID 25040912]
hsa-miR-34b-3p targets the mRNA of E2F3 [miRDeathDB; PMID 17297439]
hsa-miR-34b;hsa-miR-34b* targets the mRNA of E2F3 [miRDeathDB; PMID 17297439]
hsa-miR-34c-3p targets the mRNA of E2F3 [ncRDeathDB; PMID 21351256]
hsa-miR-363-3p targets the mRNA of E2F3 [miRTarBase; PMID 37283793]
hsa-miR-432-3p targets the mRNA of E2F3 [miRTarBase; PMID 31908492]
hsa-miR-493-5p targets the mRNA of E2F3 [miRTarBase; PMID 34460057]
hsa-miR-497 targets the mRNA of E2F3 [miRTarBase; PMID 27430325]
hsa-miR-766-5p targets the mRNA of E2F3 [miRTarBase; PMID 35237319]
Phosphorylation at Ser124 by CHEK1 [PhosphoSite, SIGNOR; PMID 19917728]; CHEK2 [PhosphoSite]
Binding partners, no direction known: RYBP [HPRD, Lit-BM-17, Wang; PMID 12411495]; SP1 [HPRD, MPPI; PMID 8657141]; TFDP2 [HPRD, Wang; PMID 7739537, 8755520]; TFE3 [HPRD, Lit-BM-17, Wang; PMID 12748276]; YY1 [HPRD, Wang; PMID 12411495]

Intercellular roles and location: intracellular, transmembrane